# SNARE complex (STX1A, CPLX2, SNAP-25, VAMP2)
Organism: Bos taurus
Source: CORUM 5.0

Subunits:
CPLX2
SNAP25
STX1A
VAMP2